# Cytochrome b (UniProt Q3S1Z3, BMDBP01512)

Organism: Bos taurus
Type: enzyme
General function: Energy production and conversion
Specific function: Component of the ubiquinol-cytochrome c reductase complex (complex III or cytochrome b-c1 complex) that is part of the mitochondrial respiratory chain. The b-c1 complex mediates electron transfer from ubiquinol to cytochrome c. Contributes to the generation of a proton gradient across the mitochondrial membrane that is then used for ATP synthesis.

## Associated metabolites
Heme